Reaction: D-Glucose + Tetrafluoro-1,4-benzoquinone <-> 2-Dehydro-D-glucose + Tetrafluorohydroquinone (SABIO-RK)

Trametes ochracea: pyranose oxidase (EC 1.1.3.10), p2o (Q7ZA32). Source: Purification and characterization of pyranose oxidase from the white rot fungus Trametes multicolor (PMID 11472941).
  Tetrafluoro-1,4-benzoquinone + D-Glucose => Tetrafluorohydroquinone + 2-Dehydro-D-glucose; tissue mycelium; rate law Michaelis-Menten; recombinant; pH 6.5, 30 °C; Vmax 0.002333 mol s^-1 g^-1, Km(Tetrafluoro-1,4-benzoquinone) 0.00022 M, kcat/Km(Tetrafluoro-1,4-benzoquinone) 2.9e+06 M^-1 s^-1, concentration(D-Glucose) 0.1 M, kcat 640 s^-1